Gene list: KEGG_CARBON_FIXATION_IN_PHOTOSYNTHETIC_ORGANISMS
Species: Arabidopsis thaliana
Database: PlantGSEA
Description: Carbon fixation in photosynthetic organisms

NA
Authors: Liming Lai and Xijin Ge
Collection: KEGG

Genes (74):
PKp3, PPC1, PPC3, PRK, RSW10, PPC2, NADP-ME2, MDH, mMDH1, AOAT2, ASP4, AT5G58330, PMDH2, PGK, AlaAT1, FBA5, NADP-ME1, PCK2, HCEF1, FBA8, c-NAD-MDH2, AT2G45290, FBA1, NADP-ME4, AT5G08570,
ASP1, RBCS1A, SBPASE, AT3G60750, AT5G44520, AT3G55810, GAPB, TPI, ASP2, EMB3119, AT5G63680, AT5G56350, AT1G63290, FBA2, GAPA-2, AT3G25960, AT3G55650, NADP-ME3, AT3G04050, c-NAD-MDH1, NAD-ME2, FBA7, RBCS1B, FBA4, FBP,
PPDK, RPE, mMDH2, PCK1, AT4G26390, GGT1, PMDH1, RPI2, AT3G01850, ASP5, AT1G56190, ASP3, PDE345, AT3G52990, RBCS2B, RBCS3B, PGK1, TIM, c-NAD-MDH3, PKP-BETA1, FBA6, GAPA, PPC4, AT3G49160
